Data on one enzyme class from the literature (BRENDA)
Reaction: UDP-alpha-D-glucose + 7-deoxyloganetin = UDP + 7-deoxyloganin

Natural substrates and products:
- UDP-alpha-D-glucose + 7-deoxyloganetin -> UDP + 7-deoxyloganin (the enzyme is involved in loganin and secologanin biosynthesis); Gardenia jasminoides [Nagatoshi 2011]

Substrates and products:
- UDP-alpha-D-glucose + 7-deoxyloganetin -> UDP + 7-deoxyloganin; Picrorhiza kurrooa [Bhat 2013]
- UDP-alpha-D-glucose + 7-deoxyloganetin -> UDP + 7-deoxyloganin (does not react with 7-deoxyloganetate, weak activity toward loganetin. The enzyme exhibits no activity toward either UDP-galactose or UDP-glucuronic acid; product: i.e. 7-deoxyloganetin 1-O-beta-D-glucoside); Gardenia jasminoides [Nagatoshi 2011]
- UDP-alpha-D-glucose + 7-deoxyloganetin -> UDP + 7-deoxyloganin (strict substrate specificity toward 7-deoxyloganetin); Catharanthus roseus [Asada 2013]
- UDP-alpha-D-glucose + genipin -> UDP + ?; Gardenia jasminoides [Nagatoshi 2011]

KM:
- 0.117 mM for UDP-alpha-D-glucose (pH 8.0, 30°C); Catharanthus roseus [Asada 2013]
- 0.17 mM for UDP-alpha-D-glucose (pH 8.0, 30°C); Gardenia jasminoides [Nagatoshi 2011]
- 0.202 mM for 7-deoxyloganetin (pH 8.0, 30°C); Catharanthus roseus [Asada 2013]
- 0.61 mM for 7-deoxyloganetin (pH 8.0, 30°C); Gardenia jasminoides [Nagatoshi 2011]
- 8.82 mM for genipin (pH 8.0, 30°C); Gardenia jasminoides [Nagatoshi 2011]

kcat:
- 0.032 s-1 for UDP-alpha-D-glucose (pH 8.0, 30°C); Catharanthus roseus [Asada 2013]
- 0.0355 s-1 for 7-deoxyloganetin (pH 8.0, 30°C); Catharanthus roseus [Asada 2013]
- 0.13 s-1 for 7-deoxyloganetin (pH 8.0, 30°C); Gardenia jasminoides [Nagatoshi 2011]
- 0.16 s-1 for UDP-alpha-D-glucose (pH 8.0, 30°C); Gardenia jasminoides [Nagatoshi 2011]
- 1.04 s-1 for genipin (pH 8.0, 30°C); Gardenia jasminoides [Nagatoshi 2011]

kcat/KM:
- 0.12 mM-1 s-1 for genipin (pH 8.0, 30°C); Gardenia jasminoides [Nagatoshi 2011]
- 0.179 mM-1 s-1 for 7-deoxyloganetin (pH 8.0, 30°C); Catharanthus roseus [Asada 2013]
- 0.21 mM-1 s-1 for 7-deoxyloganetin (pH 8.0, 30°C); Gardenia jasminoides [Nagatoshi 2011]
- 0.291 mM-1 s-1 for UDP-alpha-D-glucose (pH 8.0, 30°C); Catharanthus roseus [Asada 2013]
- 1 mM-1 s-1 for UDP-alpha-D-glucose (pH 8.0, 30°C); Gardenia jasminoides [Nagatoshi 2011]

Expression:
- up-regulated (expression is strongly induced by phytohormone treatments: 15fold increase in the expression after 24 h of methyl jasmonate application, 10fold after 12 h of treatment with salicylic acid); Picrorhiza kurrooa [Bhat 2013]
- up-regulated (mRNA level is markedly increased by adding methyl jasmonate to the cell cultures and the pattern of up-regulation correlated well with the pattern of increased enzymatic activity); Gardenia jasminoides [Nagatoshi 2011]
- up-regulated (the mRNA level gradually increases during the early stage of fruit ripening); Gardenia jasminoides [Nagatoshi 2011]

Source tissue:
- very low expression level in the stem; Gardenia jasminoides [Nagatoshi 2011]
- cell suspension culture; Gardenia jasminoides [Nagatoshi 2011]
- fruit (the mRNA level gradually increases during the early stage of fruit ripening, whereas it remains low in the mature fruits); Gardenia jasminoides [Nagatoshi 2011]
- leaf; Gardenia jasminoides, Catharanthus roseus [Nagatoshi 2011, Asada 2013]
- root (preferential expression); Catharanthus roseus [Asada 2013]

Subunits:
- x * 55000, calculated; Picrorhiza kurrooa [Bhat 2013]

Molecular weight:
- 55000 Da (x * 55000, calculated); Picrorhiza kurrooa [Bhat 2013]

pH optimum:
- 8 (assay at); Gardenia jasminoides [Nagatoshi 2011]

Temperature optimum:
- 30 °C (assay at); Gardenia jasminoides [Nagatoshi 2011]

pI:
- 5.3 (calculated); Picrorhiza kurrooa [Bhat 2013]

Crystal structure:
- molecular modeling and ligand docking studies. The enzyme shows maximum binding affinity towards 7-deoxyloganetin. Apigenin, kaempferol and naringenin show very poor binding affinity towards the proteins acceptor site; Picrorhiza kurrooa [Bhat 2013]

Cloning:
- expression as N-terminal fusion proteins with a His6 tag in Escherichia coli strain JM109; Gardenia jasminoides [Nagatoshi 2011]

Enzyme: EC 2.4.1.324: 7-deoxyloganetin glucosyltransferase.
Class: Transferases > Glycosyltransferases > Hexosyltransferases
Synonyms: UDPglucose:iridoid glucosyltransferase, UGT6, UGT85A24, UGT94F2, uridine diphosphate glycosyltransferase
Protein:
- GjUGT6 (F8WKW5); Gardenia jasminoides [Nagatoshi 2011]
- L7QGZ9; Picrorhiza kurrooa [Bhat 2013]
- UGT85A23 (F8WLS6); Catharanthus roseus [Asada 2013]
Names used:
- UDPglucose:iridoid glucosyltransferase; Gardenia jasminoides [Nagatoshi 2011]
- UGT6; Gardenia jasminoides, Catharanthus roseus [Nagatoshi 2011, Asada 2013]
- UGT85A24; Gardenia jasminoides [Nagatoshi 2011]
- UGT94F2; Picrorhiza kurrooa [Bhat 2013]
- uridine diphosphate glycosyltransferase; Picrorhiza kurrooa [Bhat 2013]

References:
[Nagatoshi 2011] Nagatoshi, M.; Terasaka, K.; Nagatsu, A.; Mizukami, H. Iridoid-specific glucosyltransferase from Gardenia jasminoides (2011), J. Biol. Chem., 286, 32866-32874.
[Asada 2013] Asada, K.; Salim, V.; Masada-Atsumi, S.; Edmunds, E.; Nagatoshi, M.; Terasaka, K.; Mizukami, H.; de Luca, V. A 7-deoxyloganetic acid glucosyltransferase contributes a key step in secologanin biosynthesis in madagascar periwinkle (2013), Plant Cell, 25, 4123-4134.
[Bhat 2013] Bhat, W.W.; Dhar, N.; Razdan, S.; Rana, S.; Mehra, R.; Nargotra, A.; Dhar, R.S.; Ashraf, N.; Vishwakarma, R.; Lattoo, S.K. Molecular characterization of UGT94F2 and UGT86C4, two glycosyltransferases from Picrorhiza kurrooa: comparative structural insight and evaluation of substrate recognition (2013), PLoS ONE, 8, e73804.